Organism: Homo sapiens
Type: enzyme
EC: 2.7.11.1
General function: Involved in protein serine/threonine kinase activity
Specific function: Involved in the specific phosphorylation of microtubule- associated proteins for tau, MAP2 and MAP4. Phosphorylates CDC25C on 'Ser-216'
Domains: Pkinase (PF00069), KA1 (PF02149)

Associated metabolites
Adenosine triphosphate; ADP

Gene Ontology
Function: protein serine/threonine kinase activity; protein kinase activity; atp binding; adenyl ribonucleotide binding; purine nucleoside binding; binding; catalytic activity; transferase activity; adenyl nucleotide binding; nucleoside binding; kinase activity; transferase activity, transferring phosphorus-containing groups
Process: protein amino acid phosphorylation; metabolic process; cellular metabolic process; phosphorylation; phosphorus metabolic process; phosphate metabolic process

References
PMID 15489334, PMID 18691976, PMID 19369195, PMID 19413330, PMID 18220336, PMID 12508121, PMID 17344846, PMID 17192257, PMID 9543386, PMID 11433294

Protein: MAP/microtubule affinity-regulating kinase 3 (gene MARK3, UniProt P27448, HMDBP01179, locus 14q32.3); also called C-TAK1, Cdc25C-associated protein kinase 1, ELKL motif kinase 2, EMK-2, Protein kinase STK10, Ser/Thr protein kinase PAR-1, Serine/threonine-protein kinase p78, cTAK1